F 314
Mus musculus, Comparative Toxicogenomics Database, MeSH C099723

Effects on cell and tissue processes:
- F 314 results in decreased cell population proliferation, in Mammary Glands, Animal, Cell Line, Tumor (PMID 8647655)
- F 314 results in decreased cell population proliferation, in Colon, Cell Line, Tumor (PMID 8647655)
